CSMD1 (Homo sapiens): relations recorded in Comparative Toxicogenomics Database
This database curates links between chemicals and genes. Its gene-to-gene pairs are inferred by rule, often only because both genes are linked to the same chemical, so the cited papers may not show a direct effect.

CSMD1 has its state changed by CXCL8 [PMID 25435355, 28238931]; HSPA1A [PMID 25435355, 31730894].
CSMD1 is affected by Aflatoxin B2 alpha [PMID 30157460]; CGP 52608 [PMID 28238834]; aflatoxin B1 [PMID 27153756, 30157460]; benzo[a]pyrene [PMID 25435355, 27901495, 30157460]; benzo[e]pyrene [PMID 30157460]; bisphenol A [PMID 31601247]; bisphenol F [PMID 31601247]; clothianidin [PMID 31626844]; fulvestrant [PMID 31601247]; levonorgestrel [PMID 19074003]; methapyrilene [PMID 30157460]; nickel atom [PMID 24768652, 25583101]; testosterone undecanoate [PMID 19074003].
CSMD1 is in a complex with RORA.